TSLP-mediated signaling pathway (Human)
GO-CAM causal activity model. Organism: Homo sapiens.

Steps, upstream to downstream:
1. cytokine activity, enabled by TSLP [PMID 20974963]
   input: IL7R [PMID 10881176]
   occurs in: extracellular region [PMID 35321112]
   part of: cytokine-mediated signaling pathway [PMID 10881176]
   directly positively regulates (+) step 2 (IL7R cytokine receptor activity)
2. cytokine receptor activity, enabled by IL7R [PMID 20974963]
   occurs in: plasma membrane [PMID  20974963]
   part of: cytokine-mediated signaling pathway [GO_REF:0000033]
   directly positively regulates (+) step 4 (CRLF2 coreceptor activity) [PMID 20974963]; step 3 (JAK1 protein tyrosine kinase activity) [PMID 20974963]
3. protein tyrosine kinase activity, enabled by JAK1 [PMID 15226449]
   occurs in: cytoplasmic side of plasma membrane [PMID  20974963]
   directly positively regulates (+) step 6 (STAT5A DNA-binding transcription factor activity) [PMID 20974963]
4. coreceptor activity, enabled by CRLF2 [PMID 20974963]
   occurs in: plasma membrane [PMID  20974963]
   part of: cytokine-mediated signaling pathway [PMID 11418668]
   directly positively regulates (+) step 5 (JAK2 protein tyrosine kinase activity) [PMID 20974963]
5. protein tyrosine kinase activity, enabled by JAK2 [PMID 20974963]
   occurs in: cytoplasmic side of plasma membrane [PMID  20974963]
   directly positively regulates (+) step 6 (STAT5A DNA-binding transcription factor activity) [PMID 20974963]
6. DNA-binding transcription factor activity, enabled by STAT5A [PMID 20974963]
   occurs in: nucleus [PMID  20974963]

Gene products: CRLF2, IL7R, JAK1, JAK2, STAT5A, TSLP